mtRNA granules
Homo sapiens, MitoCarta3.0 (Rath et al. 2021, PMID:33174596)

Parent terms: is a mtRNA metabolism

Members (28):
- DHX30 (DExH-box helicase 30): (matrix)
- HSD17B10 (hydroxysteroid 17-beta dehydrogenase 10): (matrix)
- PUS1 (pseudouridine synthase 1): (matrix)
- RMND1 (required for meiotic nuclear division 1 homolog): (inner membrane)
- MTPAP (mitochondrial poly(A) polymerase): (matrix)
- PTCD2 (pentatricopeptide repeat domain 2): (matrix)
- SUPV3L1 (Suv3 like RNA helicase): (matrix)
- MRM1 (mitochondrial rRNA methyltransferase 1): (matrix)
- RPUSD4 (RNA pseudouridine synthase D4): (matrix)
- ALKBH1 (alkB homolog 1, histone H2A dioxygenase): (matrix)
- NOA1 (nitric oxide associated 1): (inner membrane)
- FASTKD5 (FASTK mitochondrial RNA regulator 5): (matrix)
- TFB1M (transcription factor B1, mitochondrial): (matrix)
- PTCD1 (pentatricopeptide repeat domain 1): (matrix)
- FASTKD2 (FASTK mitochondrial RNA regulator 2): (matrix)
- MRM2 (mitochondrial rRNA methyltransferase 2): (matrix)
- MRPS7 (mitochondrial ribosomal protein S7): (matrix)
- PRORP (protein only RNase P catalytic subunit): (matrix)
- DDX28 (DEAD-box helicase 28): (matrix)
- TRMT10C (tRNA methyltransferase 10C, mitochondrial RNase P subunit): (matrix)
- MRPS9 (mitochondrial ribosomal protein S9): (matrix)
- RPUSD3 (RNA pseudouridine synthase D3): (matrix)
- FASTK (Fas activated serine/threonine kinase): (inner membrane)
- TRUB2 (TruB pseudouridine synthase family member 2): (matrix)
- ERAL1 (Era like 12S mitochondrial rRNA chaperone 1): (matrix)
- FASTKD1 (FASTK mitochondrial RNA regulator 1): (matrix)
- GRSF1 (G-rich RNA sequence binding factor 1): (matrix)
- MRPL47 (mitochondrial ribosomal protein L47): (matrix)
